Organism: Homo sapiens
Source: CORUM
Cell line: Jurkat cells
Purification: anti tag coimmunoprecipitation; cosedimentation through density gradient
Reference: PMID 11777944

Subunits (5):
- EZR (ezrin): Ezrin
- MSN (moesin): Moesin
- NHERF1 (NHERF family PDZ scaffold protein 1): Na(+)/H(+) exchange regulatory cofactor NHE-RF1
- PAG1 (phosphoprotein membrane anchor with glycosphingolipid microdomains 1): Phosphoprotein associated with glycosphingolipid-enriched microdomains 1
- RDX (radixin): Radixin

Complex: EZR-MSN-PAG1-RDX-SLC9A3R1 complex
Results suggest that anchoring of lipid raft to the cytoskeleton through EZR-MSN-PAG1-RDX-SLC9A3R1 complex regulates membrane dynamism for synapse formation and T cell activation.
Synonyms: Cbp-EBP50-ERM complex
Functions: immunological synapse formation; membrane raft
